Pathway: UMP biosynthesis via salvage pathway
Organism: Deinococcus radiodurans (strain ATCC 13939 / DSM 20539 / JCM 16871 / CCUG 27074 / LMG 4051 / NBRC 15346 / NCIMB 9279 / VKM B-1422 / R1)

Class: Pyrimidine metabolism

Sub-pathway: UMP from uracil
Step 1 of 1: Uracil phosphoribosyltransferase, gene upp (DR_1563), UniProt Q9RU32, EC 2.4.2.9
  UMP + diphosphate = 5-phospho-alpha-D-ribose 1-diphosphate + uracil [RHEA:13017]
  Cofactors: Mg(2+)
  Regulation: Allosterically activated by GTP.
  Evidence for the pathway: by sequence model

Sub-pathway: UMP from uridine
Step 1 of 1: Uridine kinase, gene udk (DR_0159), UniProt Q9RXZ5, EC 2.7.1.48
  uridine + ATP = UMP + ADP + H(+) [RHEA:16825]
  cytidine + ATP = CMP + ADP + H(+) [RHEA:24674]
  Location: Cytoplasm
  Evidence for the pathway: by sequence model
